AGTR1-MAS1 complex
Homo sapiens, CORUM

The G-protein-coupled receptor Mas has been identified as an endogenous receptor for the heptapeptide angiotensin-(1-7); however, the receptor is also suggested to be involved in actions of angiotensin II. The receptor for angiotensin II is the angiotensin II type 1 receptor, AT1. The results of this study demonstrate that Mas can hetero-oligomerize with the AT1 receptor and by so doing inhibit the actions of angiotensin II (PMID: 15809376).

Functions: G protein-coupled receptor signaling pathway; regulation of blood pressure; negative regulation of angiotensin-activated signaling pathway
Cell line: HEK293 cells
Purification: coimmunoprecipitation
Reference: PMID 15809376

Subunits (2):
- AGTR1 (angiotensin II receptor type 1): Type-1 angiotensin II receptor
- MAS1 (MAS1 proto-oncogene, G protein-coupled receptor): Proto-oncogene Mas
